MST1 (macrophage stimulating 1 (hepatocyte growth factor-like))
Signalling relations curated in SPIKE. Organism: Homo sapiens.

Upstream: RASSF1 activates (+) MST1 by physical interaction. dephosphorylation of MST1/2 on Thr-183 and Thr-180 by PP2A is prevented by RASSF1A, shifting the balance of MST1/2 to the activated autophosphorylated form. [Guo 2011, PMID 21199877]
Upstream: HNF4A regulates (effect not stated) MST1 by transcription regulation [Waltz 1996, PMID 8621550]
Downstream: MST1 activates (+) Apoptosis [Yuan 2011, PMID 21212262] [Morinaka 2011, PMID 21516123] [Valis 2011, PMID 21245099]
Downstream: MST1 inhibits (-) H2B by phosphorylation, acting on H2BC11 [Wyrick 2009, PMID 18675384]
Interacts with: MOB1B (IP) [PMID 17347649]; HLA-B (IP) [PMID 17353931]; RASSF5 [PMID 15109305]; SAV1 (IP) [PMID 16930133]; RASSF1 (Y2H) [PMID 14729613, 21199877]; IST1 (Y2H) [PMID 16189514]; MST1 [PMID 8702870]; MST1 [PMID 8702870]; UBA5 (Y2H) [PMID 16189514]; FOXO1 [PMID 16751106, 18786403]